# C-phycoerythrin alpha-cysteine-82 phycoerythrobilin lyase
EC 4.4.1.39
Class: Lyases > Carbon-sulfur lyases > Carbon-sulfur lyases (only sub-subclass identified to date)
Systematic name: [C-phycoerythrin alpha-subunit]-Cys82-phycoerythrobilin:phycoerythrobilin lyase
Also called: cpeY (gene name)

Reaction
- a [C-phycoerythrin alpha-subunit]-Cys82-phycoerythrobilin = apo-[C-phycoerythrin alpha-subunit] + (3E)-phycoerythrobilin

Substrates
- [C-phycoerythrin alpha-subunit]-Cys82-phycoerythrobilin

Products
- apo-[C-phycoerythrin alpha-subunit]; (3E)-phycoerythrobilin

Comment
- The enzyme, characterized from the cyanobacterium Microchaete diplosiphon, catalyses the attachment of the phycobilin chromophore (3E)-phycoerythrobilin (PEB) to cysteine 82 of the alpha subunit of the phycobiliprotein C-phycoerythrin. The numbering used here corresponds to the enzyme from Microchaete diplosiphon, and could vary slightly in other organisms. Activity is greatly enhanced in the presence of the chaperone-like protein CpeZ. The reaction could also be catalysed by EC 4.4.1.29, phycobiliprotein cysteine-84 phycobilin lyase, but much less efficiently.

History
- EC 4.4.1.39 created 2021

References
- Biswas A et al. Characterization of the activities of the CpeY, CpeZ, and CpeS bilin lyases in phycoerythrin biosynthesis in Fremyella diplosiphon strain UTEX 481. J Biol Chem 286:35509-35521 (2011) PMID:21865169
- Kronfel CM et al. The roles of the chaperone-like protein CpeZ and the phycoerythrobilin lyase CpeY in phycoerythrin biogenesis. Biochim Biophys Acta Bioenerg 1860:549-561 (2019) PMID:31173730
